small Cajal body-specific RNA 2
KEGG ortholog K27161
Symbol: SCARNA2

## Genes in model organisms
- Homo sapiens (human): SCARNA2
- Mus musculus (house mouse): Gm27414
- Rattus norvegicus (rat): Scarna2
